conserved hypothetical protein (PA1170)

Organism: Pseudomonas aeruginosa PAO1
Location: Cytoplasmic Membrane

Gene Ontology
Component: integral component of membrane